Organism: Homo sapiens
Source: TRRUST v2
Content: regulatory links found by sentence-based text mining and checked by hand

Activated targets (10):
- EGFR (epidermal growth factor receptor): PMID 17875215, 19648825
- CXCR4 (C-X-C motif chemokine receptor 4): PMID 17072343
- CDKN3 (cyclin dependent kinase inhibitor 3): PMID 20596676
- CDH1 (cadherin 1): PMID 17072343
- RAD9A (RAD9 checkpoint clamp component A): PMID 20596676
- MYCN (MYCN proto-oncogene, bHLH transcription factor): PMID 17072343
- MET (MET proto-oncogene, receptor tyrosine kinase): PMID 19648825
- ERBB2 (erb-b2 receptor tyrosine kinase 2): PMID 19648825, 20838384
- AGT (angiotensinogen): PMID 11829142
- ERBB3 (erb-b2 receptor tyrosine kinase 3): PMID 19648825

Repressed targets (13):
- ANAPC4 (anaphase promoting complex subunit 4): PMID 20596676
- CCNB1 (cyclin B1): PMID 20596676
- CCNC (cyclin C): PMID 20596676
- CDC20 (cell division cycle 20): PMID 20596676
- CKS2 (CDC28 protein kinase regulatory subunit 2): PMID 20596676
- FAS (Fas cell surface death receptor): PMID 10903433
- KPNA2 (karyopherin subunit alpha 2): PMID 20596676
- MMP13 (matrix metallopeptidase 13): PMID 17822788
- MNAT1 (MNAT1 component of CDK activating kinase): PMID 20596676
- RBBP8 (RB binding protein 8, endonuclease): PMID 20596676
- SKP2 (S-phase kinase associated protein 2): PMID 20596676
- SUMO1 (small ubiquitin like modifier 1): PMID 20596676
- TYMS (thymidylate synthetase): PMID 17072343

Targets reported both ways (1):
- ABCB1 (ATP binding cassette subfamily B member 1): PMID 10644769, 17072343, 18234965

Targets, direction not stated (6):
- SLC6A4 (solute carrier family 6 member 4): PMID 15229244, 17360901, 23765727
- E2F1 (E2F transcription factor 1): PMID 22205655
- AR (androgen receptor): PMID 21652770
- MIA (MIA SH3 domain containing): PMID 23672612
- MMP2 (matrix metallopeptidase 2): PMID 10589685
- TOP2A (DNA topoisomerase II alpha): PMID 10597187

Transcription factor: YBX1 (Y-box binding protein 1)
